(GlcNAc)4(LFuc)1(Man)3(Asn)1 (cpd21513) in ModelSEED biochemistry

KEGG G00016

Formed in:
- GDP-L-fucose + (GlcNAc)4(Man)3(Asn)1 <=> GDP + (GlcNAc)4(LFuc)1(Man)3(Asn)1 (rxn39578)
Consumed in:
- 2 UDP-galactose + (GlcNAc)4(LFuc)1(Man)3(Asn)1 <=> 2 UDP + (Gal)2(GlcNAc)4(LFuc)1(Man)3(Asn)1 (rxn39579)